ADH7 (Homo sapiens): relations recorded in Recon X
The pairs below are inferred automatically from reactions and complexes. Any citations are for those, not for the pair itself.

ADH7 catalyses a step that follows the step catalysed by ACAA2 [PMID 7649996, 7775433, 7923814, 9469587, 9568246, 9819701 and 8 more]; ACADL [PMID 1047780, 8973539, 11135616]; ACADM [PMID 1047780, 2565344, 3035565, 8973539, 9819701, 11135616 and 2 more]; ACADS [PMID 2565344, 3035565, 20195903, 20490924]; ACADSB [PMID 1047780, 8973539, 11135616]; ACADVL [PMID 20195903, 20490924]; ACAT1 [PMID 676035]; ACOT2 [PMID 9153233, 10092594, 10578051, 10817395, 10944470, 11013297 and 4 more]; ACOT7 [PMID 9153233, 10092594, 10578051, 10817395, 10944470, 11013297 and 4 more]; ACOX1 [PMID 1047780, 8973539, 11135616]; ACSL1 [PMID 9784915, 10479480, 10675551, 11707336]; ACSL3 [PMID 9784915, 10479480, 10675551, 11707336]; ACSL4 [PMID 9784915, 10479480, 10675551, 11707336]; ACSL5 [PMID 9784915, 10479480, 10675551, 11707336]; ACSS1 [PMID 4326157, 11150295]; ADH1A [PMID 2296157, 4436331, 8460164, 9806434, 9823300, 11128434 and 4 more]; ADH1B [PMID 2296157, 4436331, 8460164, 9806434, 9823300, 11128434 and 4 more]; ADH1C [PMID 2296157, 4436331, 8460164, 9806434, 9823300, 11128434 and 4 more]; ADH4 [PMID 2296157, 4436331, 8460164, 9806434, 9823300, 11128434 and 4 more]; ADH5 [PMID 2296157, 4436331, 8460164, 9806434, 9823300, 11128434 and 4 more]; ADH6 [PMID 2296157, 4436331, 8460164, 9806434, 9823300, 11128434 and 4 more]; ADHFE1 [PMID 2296157, 4436331, 8460164, 9806434, 9823300, 11128434 and 4 more]; AKR1A1 [PMID 1537826, 2296157, 9823300, 12071861, 15987839]; AKR1B1 [PMID 1537826, 2296157, 9823300, 12071861, 15987839]; AKR7A2 [PMID 1537826, 2296157, 9823300, 12071861, 15987839].
ADH7 catalyses a step that follows the step catalysed by ALAS1 [PMID 2263504]; ALAS2 [PMID 2263504]; ALDH3B1 [PMID 3466164, 10424772, 12616643]; ALDH3B2 [PMID 3466164, 10424772, 12616643]; ALDH6A1 [PMID 1527093, 6418146, 10947204]; AOC1 [PMID 4436331, 8460164, 9131641, 9806434, 11128434, 11136547 and 3 more]; AOC2 [PMID 3466164, 8920635, 9653080, 15035803]; AOC3 [PMID 2296157, 3466164, 4436331, 8460164, 8920635, 9131641 and 13 more]; APRT [PMID 6014, 20958, 2296157, 4383524, 4391087, 7107625 and 7 more]; BCKDHB [PMID 2699399, 9665099]; CPT2; CRAT [PMID 3759988, 11257506]; CS [PMID 9933076, 16006620]; CYP2C18 [PMID 8110777, 9806434, 11128434, 11762128, 12592711, 15579107]; CYP2E1 [PMID 1537826, 2296157, 8853285, 9823300, 12071861, 15987839 and 1 more]; DLD [PMID 12372595, 16436377]; ECHS1 [PMID 8188708, 11580916, 20195903, 20490924]; ENPP1 [PMID 1121274, 1679347, 3194209, 6378901, 8241273]; ENTPD1 [PMID 31912, 237878, 4380255, 4436331, 7592562, 8460164 and 8 more]; ENTPD2 [PMID 31912, 237878, 4380255, 4436331, 8460164, 8981046 and 3 more]; ENTPD3 [PMID 31912, 237878, 4380255, 4436331, 7592562, 8460164 and 8 more]; ENTPD8 [PMID 31912, 237878, 4380255, 4436331, 7592562, 8460164 and 8 more]; EPX [PMID 4436331, 8460164, 9806434, 10464338, 11128434, 11762128 and 1 more]; ESD [PMID 4436331, 8460164]; GCAT [PMID 2263504, 10712613].
ADH7 catalyses a step that follows the step catalysed by GLO1 [PMID 7684374, 8449929]; GLYAT [PMID 657530, 3707752, 10079066, 10903396, 11406611]; GPX2 [PMID 4436331, 8460164, 15802613, 17015272, 17015273]; GPX4 [PMID 4436331, 8460164, 15802613, 17015272, 17015273]; GSR [PMID 4436331, 8460164, 10708558]; GSS [PMID 4436331, 8460164]; HADH [PMID 20195903, 20490924]; HADHB [PMID 7649996, 7775433, 7923814, 9469587, 9568246, 9819701 and 8 more]; HAGH [PMID 4436331, 8460164, 8550579, 15117945]; HMGCL [PMID 11129331]; HMGCS2 [PMID 7893153]; HPRT1 [PMID 6014, 20958, 2296157, 4383524, 4391087, 7107625 and 7 more]; MAOA [PMID 3466164, 8920635, 9653080, 15035803]; MAOB [PMID 3466164, 8920635, 9653080, 15035803]; MCAT [PMID 12882974]; MCCC1 [PMID 7059658]; MCCC2 [PMID 7059658]; MECR [PMID 4436331, 8460164, 9639574, 15845418, 16600197]; MLYCD [PMID 12123667, 12955715]; NAGS [PMID 7126172, 8898873, 12459178, 12594532]; NME1 [PMID 1968061, 3511062, 4436331, 8460164]; NME1-NME2 [PMID 1968061, 3511062, 4436331, 8460164]; NME2 [PMID 1968061, 3511062, 4436331, 8460164]; NME3 [PMID 1968061, 3511062, 4436331, 8460164]; NME4 [PMID 1968061, 3511062, 4436331, 8460164].
ADH7 catalyses a step that follows the step catalysed by NME5 [PMID 1968061, 3511062, 4436331, 8460164]; NME6 [PMID 1968061, 3511062, 4436331, 8460164]; NME7 [PMID 1968061, 3511062, 4436331, 8460164]; PANK1 [PMID 1121274, 1679347, 3194209, 6378901, 8241273]; PANK2 [PMID 1121274, 1679347, 3194209, 6378901, 8241273]; PANK3 [PMID 1121274, 1679347, 3194209, 6378901, 8241273]; PANK4 [PMID 1121274, 1679347, 3194209, 6378901, 8241273]; PDHA1 [PMID 12372595, 16436377]; PDHA2 [PMID 12372595, 16436377]; PDHB [PMID 12372595, 16436377]; PDHX [PMID 12372595, 16436377]; PECR [PMID 4436331, 8460164, 9639574, 15845418, 16600197]; PKLR [PMID 1968061, 3511062, 4436331, 8460164]; PKM [PMID 1968061, 3511062, 4436331, 8460164]; PTGR3 [PMID 2296157, 4436331, 8460164, 9806434, 9823300, 11128434 and 4 more]; SCD [PMID 8076640, 9620315]; SCD5 [PMID 8076640, 9620315]; SCP2 [PMID 10706581]; SDS [PMID 34392, 6151837, 7696329, 11322891, 12545200, 16951743]; SLC25A16 [PMID 14598172]; SLC7A9 [PMID 4436331, 8460164, 11076394, 11076396, 14579113]; SPR [PMID 1735445, 1988962, 2355017, 6361812, 7892212]; SUCLA2 [PMID 9765291, 13783048]; SUCLG1 [PMID 9765291, 13783048]; SUCLG2 [PMID 9765291, 13783048].
ADH7 catalyses a step that follows the step catalysed by TUBA8 [PMID 8188708, 11580916].
ADH7 catalyses a step that precedes the step catalysed by ACAA2 [PMID 7649996, 7775433, 7923814, 9469587, 9568246, 9819701 and 8 more]; ACACB [PMID 10677481]; ACADL [PMID 1047780, 8973539, 11135616]; ACADM [PMID 1047780, 2565344, 3035565, 8973539, 9819701, 11135616 and 2 more]; ACADS [PMID 2565344, 3035565, 20195903, 20490924]; ACADSB [PMID 1047780, 8973539, 11135616]; ACADVL [PMID 20195903, 20490924]; ACAT1 [PMID 676035]; ACOT2 [PMID 9153233, 10092594, 10578051, 10817395, 10944470, 11013297 and 4 more]; ACOT7 [PMID 9153233, 10092594, 10578051, 10817395, 10944470, 11013297 and 4 more]; ACOX1 [PMID 1047780, 8973539, 11135616]; ACSL1 [PMID 9784915, 10479480, 10675551, 11707336]; ACSL3 [PMID 9784915, 10479480, 10675551, 11707336]; ACSL4 [PMID 9784915, 10479480, 10675551, 11707336]; ACSL5 [PMID 9784915, 10479480, 10675551, 11707336]; ACSM1 [PMID 3297476, 11470804]; ACSS1 [PMID 4326157, 11150295]; ADH1A [PMID 2296157, 4436331, 8460164, 9806434, 9823300, 11128434 and 4 more]; ADH1B [PMID 2296157, 4436331, 8460164, 9806434, 9823300, 11128434 and 4 more]; ADH1C [PMID 2296157, 4436331, 8460164, 9806434, 9823300, 11128434 and 4 more]; ADH4 [PMID 2296157, 4436331, 8460164, 9806434, 9823300, 11128434 and 4 more]; ADH5 [PMID 2296157, 4436331, 8460164, 9806434, 9823300, 11128434 and 4 more]; ADH6 [PMID 2296157, 4436331, 8460164, 9806434, 9823300, 11128434 and 4 more]; ADHFE1 [PMID 2296157, 4436331, 8460164, 9806434, 9823300, 11128434 and 4 more]; AKR1A1 [PMID 1537826, 2296157, 9823300, 12071861, 15987839].
ADH7 catalyses a step that precedes the step catalysed by AKR1B1 [PMID 1537826, 2296157, 9823300, 12071861, 15987839]; AKR7A2 [PMID 1537826, 2296157, 9823300, 12071861, 15987839]; ALDH1A1 [PMID 9982, 224930, 270680, 427099, 1755855, 1985938 and 15 more]; ALDH1A2 [PMID 2296157, 6487654, 9823300, 11762128, 12071861, 12592711 and 2 more]; ALDH1A3 [PMID 2296157, 3466164, 6487654, 9823300, 10424772, 11762128 and 4 more]; ALDH3A1 [PMID 2296157, 3466164, 6487654, 9823300, 10424772, 11762128 and 4 more]; ALDH3A2 [PMID 2296157, 6487654, 9823300, 11762128, 12071861, 12592711 and 2 more]; ALDH3B1 [PMID 2296157, 3466164, 6487654, 9823300, 10424772, 11762128 and 4 more]; ALDH3B2 [PMID 2296157, 3466164, 6487654, 9823300, 10424772, 11762128 and 4 more]; ALDH6A1 [PMID 1527093, 6418146, 10947204]; ALDH7A1 [PMID 2296157, 6487654, 9823300, 11762128, 12071861, 12592711 and 2 more]; ALDH9A1 [PMID 2296157, 6487654, 9823300, 11762128, 12071861, 12592711 and 2 more]; APRT [PMID 6014, 20958, 2296157, 4383524, 4391087, 7107625 and 5 more]; BCKDHA [PMID 1429740, 2914958]; BCKDHB [PMID 1429740, 2699399, 2914958, 9665099]; CPT2 [PMID 1528846, 1988962, 11274214]; CRAT [PMID 3759988, 11257506]; CS [PMID 9933076, 16006620]; DBT [PMID 1429740, 2914958]; DLD [PMID 1429740, 1542694, 2914958, 12372595, 16436377]; DLST [PMID 1542694]; ECHS1 [PMID 20195903, 20490924]; ENPP1 [PMID 1121274, 1679347, 3194209, 6378901, 8241273]; ENTPD1 [PMID 31912, 237878, 4380255, 4436331, 7592562, 8460164 and 4 more]; ENTPD2 [PMID 31912, 237878, 4380255, 4436331, 8460164, 8981046 and 3 more].
ADH7 catalyses a step that precedes the step catalysed by ENTPD3 [PMID 31912, 237878, 4380255, 4436331, 7592562, 8460164 and 4 more]; ENTPD8 [PMID 31912, 237878, 4380255, 4436331, 7592562, 8460164 and 4 more]; ESD [PMID 4436331, 8460164]; GCAT [PMID 10712613]; GGT1 [PMID 4436331, 8460164, 15469854]; GLO1 [PMID 2296157, 4436331, 7684374, 8449929, 8460164, 15987839]; GLYAT [PMID 657530, 3707752, 10079066, 10903396, 11406611]; GMPS [PMID 4073493]; GPX2 [PMID 4436331, 8460164, 15802613, 17015272, 17015273]; GPX4 [PMID 4436331, 8460164, 15802613, 17015272, 17015273]; HADH [PMID 20195903, 20490924]; HADHB [PMID 7649996, 7775433, 7923814, 9469587, 9568246, 9819701 and 8 more]; HAGH [PMID 8550579, 15117945]; HMGCS2 [PMID 7893153]; HPRT1 [PMID 6014, 20958, 2296157, 4383524, 4391087, 7107625 and 5 more]; MCAT [PMID 12882974]; MCCC1 [PMID 7059658]; MCCC2 [PMID 7059658]; MECR [PMID 4436331, 8460164, 9639574, 15845418, 16600197]; NAGS [PMID 7126172, 8898873, 12459178, 12594532]; NME1 [PMID 1968061, 3511062, 4436331, 8460164]; NME1-NME2 [PMID 1968061, 3511062, 4436331, 8460164]; NME2 [PMID 1968061, 3511062, 4436331, 8460164]; NME3 [PMID 1968061, 3511062, 4436331, 8460164]; NME4 [PMID 1968061, 3511062, 4436331, 8460164].
ADH7 catalyses a step that precedes the step catalysed by NME5 [PMID 1968061, 3511062, 4436331, 8460164]; NME6 [PMID 1968061, 3511062, 4436331, 8460164]; NME7 [PMID 1968061, 3511062, 4436331, 8460164]; OGDH [PMID 1542694]; PANK1 [PMID 1121274, 1679347, 3194209, 6378901, 8241273]; PANK2 [PMID 1121274, 1679347, 3194209, 6378901, 8241273]; PANK3 [PMID 1121274, 1679347, 3194209, 6378901, 8241273]; PANK4 [PMID 1121274, 1679347, 3194209, 6378901, 8241273]; PDHA1 [PMID 12372595, 16436377]; PDHA2 [PMID 12372595, 16436377]; PDHB [PMID 12372595, 16436377]; PDHX [PMID 1542694, 12372595, 16436377]; PECR [PMID 4436331, 8460164, 9639574, 15845418, 16600197]; PKLR [PMID 1968061, 3511062, 4436331, 8460164]; PKM [PMID 1968061, 3511062, 4436331, 8460164]; PTGR3 [PMID 2296157, 4436331, 8460164, 9806434, 9823300, 11128434 and 4 more]; SCD [PMID 8076640, 9620315]; SCD5 [PMID 8076640, 9620315]; SCP2 [PMID 10706581]; SDS [PMID 34392, 6151837, 7696329, 11322891, 12545200, 16951743]; SLC25A16 [PMID 14598172]; SLC7A9 [PMID 4436331, 8460164, 11076394, 11076396, 14579113]; SPR [PMID 1735445, 1988962, 2355017, 6361812, 7892212]; SUCLA2 [PMID 9765291, 13783048]; SUCLG1 [PMID 9765291, 13783048].
ADH7 catalyses a step that precedes the step catalysed by SUCLG2 [PMID 9765291, 13783048].
ADH7 controls consumption of (R)-S-lactoylglutathionate(1-); (R)-lactaldehyde; (R)-propane-1,2-diol [PMID 2296157, 9823300, 12071861, 15987839]; (S)-lactaldehyde [PMID 2296157, 15987839]; (S)-propane-1,2-diol [PMID 2296157, 15987839]; 3,4-dihydroxymandelaldehyde [PMID 3466164]; 3,4-dihydroxyphenylethyleneglycol [PMID 3466164]; 3-oxooleoyl-CoA; S-formylglutathionate(1-) [PMID 4436331, 8460164]; acetyl-CoA(4-); coenzyme A(4-); ethanol [PMID 9982, 270680, 427099, 1755855, 1985938, 4504607 and 10 more]; formaldehyde [PMID 4436331, 8460164, 9806434, 11128434, 11762128, 12592711]; glutathionate(1-) [PMID 4436331, 8460164]; methanol [PMID 9806434, 11128434, 11762128, 12592711]; methylglyoxal [PMID 2296157, 9823300, 12071861, 15987839]; palmitoleoyl-CoA(4-); sphinganine 1-phosphate(1-) [PMID 7575445].
ADH7 controls production of (R)-S-lactoylglutathionate(1-); (R)-lactaldehyde [PMID 2296157, 9823300, 12071861, 15987839]; (S)-lactaldehyde [PMID 2296157, 15987839]; 3,4-dihydroxymandelaldehyde [PMID 3466164]; 3,4-dihydroxyphenylethyleneglycol [PMID 3466164]; 3-oxooleoyl-CoA; S-formylglutathionate(1-) [PMID 4436331, 8460164]; acetaldehyde [PMID 9982, 270680, 427099, 1755855, 1985938, 4504607 and 7 more]; acetyl-CoA(4-); coenzyme A(4-); formaldehyde [PMID 4436331, 8460164, 9806434, 11128434, 11762128, 12592711]; glutathionate(1-) [PMID 4436331, 8460164]; methanol [PMID 9806434, 11128434, 11762128, 12592711]; methylglyoxal [PMID 2296157, 15987839]; palmitoleoyl-CoA(4-); sebacic acid; sphinganine(1+) [PMID 7575445]; volemitol [PMID 15060085].
ADH7 is in a complex with ALDH3A2.